dihydrofolate reductase / thymidylate synthase
KEGG ortholog K13998
Symbol: DHFR-TS
EC: 1.5.1.3, 2.1.1.45

## Reactions catalysed
- Tetrahydrofolate + NAD+ <=> Dihydrofolate + NADH + H+ (R00936)
- Tetrahydrofolate + 2 NAD+ <=> Folate + 2 NADH + 2 H+ (R00937)
- Tetrahydrofolate + NADP+ <=> Dihydrofolate + NADPH + H+ (R00939)
- Tetrahydrofolate + 2 NADP+ <=> Folate + 2 NADPH + 2 H+ (R00940)
- dUMP + 5,10-Methylenetetrahydrofolate <=> Dihydrofolate + dTMP (R02101)
- Dihydrofolate + NAD+ <=> Folate + NADH + H+ (R02235)
- Dihydrofolate + NADP+ <=> Folate + NADPH + H+ (R02236)

## Pathways
- Pyrimidine metabolism (map00240)
- One carbon pool by folate (map00670)
- Folate biosynthesis (map00790)
- Metabolic pathways (map01100)
- Nucleotide metabolism (map01232)
- Biosynthesis of cofactors (map01240)

## Modules
- Tetrahydrofolate biosynthesis, GTP => THF (M00126)
- Tetrahydrofolate biosynthesis, mediated by PTPS, GTP => THF (M00841)
- Pyrimidine deoxyribonucleotide biosynthesis, UDP => dTTP (M00938)

## Functional classification
- Enzymes > 1. Oxidoreductases > 1.5  Acting on the CH-NH group of donors > 1.5.1  With NAD+ or NADP+ as acceptor > 1.5.1.3  dihydrofolate reductase
- Enzymes > 2. Transferases > 2.1  Transferring one-carbon groups > 2.1.1  Methyltransferases > 2.1.1.45  thymidylate synthase

## Genes in model organisms
- Arabidopsis thaliana (thale cress): THY-1, AT2G21550, THY-2
- Oryza sativa japonica (Japanese rice): 4350527, 9271078

## Cross-references
- GO: 0004146 0004799

## References
- Lazar G et al. The origin of the bifunctional dihydrofolate reductase-thymidylate synthase isogenes of Arabidopsis thaliana. Plant J 3:657-68 (1993) PMID:8374616
- Schlichtherle IM et al. Cloning and molecular analysis of the bifunctional dihydrofolate reductase-thymidylate synthase gene in the ciliated protozoan Paramecium tetraurelia. Mol Gen Genet 250:665-73 (1996) PMID:8628226
